MNXR169873: 3-hydroxy-1,2-didehydro-2,3-dihydrotabersonine reductase

Reaction: AH2 (MNXM1105763) + (3R)-1,2-didehydro-3-hydroxy-16-methoxy-2,3-dihydrotabersonine (MNXM176648) = (3R)-3-hydroxy-16-methoxy-2,3-dihydrotabersonine (MNXM1988) + A (MNXM35)
Not balanced or not checked.
Compounds:
- AH2 (MNXM1105763; chebi:17499), H4*, charge 0, SMILES [H][*]([H])([H])[H]
- (3R)-1,2-didehydro-3-hydroxy-16-methoxy-2,3-dihydrotabersonine (MNXM176648; chebi:136640), C22H27N2O4, charge 1, SMILES CC[C@]12C=CC[NH+]3CC[C@]4(C(=NC5=C4C=CC(OC)=C5)[C@@](O)(C(=O)OC)C1)[C@@H]32
- (3R)-3-hydroxy-16-methoxy-2,3-dihydrotabersonine (MNXM1988; chebi:58485), C22H29N2O4, charge 1, SMILES CC[C@]12C=CC[NH+]3CC[C@@]4(C5=C(C=C(OC)C=C5)N[C@H]4[C@@](O)(C(=O)OC)C1)[C@@H]32
- A (MNXM35; chebi:13193), H4*, charge 0, SMILES [H][*]([H])([H])[H]
EC numbers: 1.1.99.41 (3-hydroxy-1,2-didehydro-2,3-dihydrotabersonine reductase)

The same reaction in each source database:
- Rhea 52484: (3R)-3-hydroxy-16-methoxy-2,3-dihydrotabersonine + A = (3R)-1,2-didehydro-3-hydroxy-16-methoxy-2,3-dihydrotabersonine + AH2
